Pathway figure: Genome-Wide Transcriptome Profiling Reveals the Mechanisms Underlying Hepatic Metabolism under Different Raising Systems in Yak
Paper: Genome-Wide Transcriptome Profiling Reveals the Mechanisms Underlying Hepatic Metabolism under Different Raising Systems in Yak. Mengfan Zhang, et al. Animals (Basel). 2024 Mar;14(5). PMC10930694, F5
Automatic matches of the figure's words to Homo sapiens gene names (unchecked): PPARA, PPARD, PPARG, TH, AMPD1, MXD1, DNER, TNFRSF17

Caption: Significant enrichment pathway of differentially expressed genes: (a) PI3K-Akt signaling pathway; (b) ECM-receptor signaling pathway; (c) PPAR signaling pathway; (d) fatty acid degradation pathway
